APOB (apolipoprotein B (including Ag(x) antigen))
Signalling relations curated in SPIKE. Organism: Homo sapiens.

Upstream: HNF4A regulates (effect not stated) APOB by transcription regulation [Antes 2000, PMID 10859308] [Ho Sui 2005, PMID 15933209]
Interacts with: LRP2 (IP) [PMID 16713569]; HSPA1A (IP) [PMID 16713569]; PPIB (IP) [PMID 16713569]